MNXR172107: reaction in the MetaNetX namespace

Reaction: N-Acetylglucosamine malate (MNXM1099639) + H2O (WATER) = acetate (MNXM26) + Glucosamine malate (MNXM819668)
Not balanced or not checked.
Compounds:
- N-Acetylglucosamine malate (MNXM1099639; sabiorkM:30017)
- H2O (WATER; mnx:WATER), H2O, charge 0, SMILES [H]O[H]
- acetate (MNXM26; chebi:30089), C2H3O2, charge -1, SMILES CC(=O)[O-]
- Glucosamine malate (MNXM819668; sabiorkM:30016), C10H19NO10, charge 0, SMILES N[C@@H]1[C@@H](O)[C@H](O)[C@@H](CO)O[C@H]1O.O=C(O)CC(O)C(=O)O
EC numbers: 3.5.1

The same reaction in each source database:
- SABIO-RK 14211: H2O + N-Acetylglucosamine malate = Acetate + Glucosamine malate
